8-oxogeranial reductase
KEGG ortholog K23968
Symbol: AmiISY
EC: 1.3.1.123

[Functional classification]
- KEGG Orthology (KO) > Not Included in Pathway or Brite > Unclassified: metabolism > Enzymes with EC numbers
- Enzymes > 1. Oxidoreductases > 1.3  Acting on the CH-CH group of donors > 1.3.1  With NAD+ or NADP+ as acceptor > 1.3.1.123  8-oxogeranial reductase

[References]
- Kries H et al. Inverted stereocontrol of iridoid synthase in snapdragon. J Biol Chem 292:14659-14667 (2017) doi:10.1074/jbc.M117.800979
